Torasemide sodium
KEGG drug D08619
Also called: Torem (TN)

[Properties]
Formula: C16H20N4O3S. xNa

[Efficacy]
Diuretic, Na-K-Cl cotransporter inhibitor

[Targets]
SLC12A1 (NKCC2)
SLC12A2 (NKCC1)

[Metabolism]
Enzyme: CYP2C9, CYP2C8

[Class]
Cardiovascular agent
DG01690  Sulfonamide diuretic
DG01747  Furosemide type diuretic
DG01748  Loop diuretic
DG01747  Furosemide type diuretic
Metabolizing enzyme substrate
DG02918  CYP2C8 substrate
DG01642  CYP2C9 substrate

[Classification]
Anatomical Therapeutic Chemical (ATC) classification > C CARDIOVASCULAR SYSTEM > C03 DIURETICS > C03C HIGH-CEILING DIURETICS > C03CA Sulfonamides, plain > C03CA04 Torasemide
Drug groups > Cardiovascular agent > DG01690  Sulfonamide diuretic > DG01747  Furosemide type diuretic > DG00273  Torasemide
Drug groups > Cardiovascular agent > DG01748  Loop diuretic > DG01747  Furosemide type diuretic > DG00273  Torasemide
Drug groups > Metabolizing enzyme substrate > DG02918  CYP2C8 substrate > DG00273  Torasemide
Drug groups > Metabolizing enzyme substrate > DG01642  CYP2C9 substrate > DG00273  Torasemide
Target-based classification of drugs > Transporters > Solute carrier family > SLC12 > SLC12A1 (NKCC2)
Target-based classification of drugs > Transporters > Solute carrier family > SLC12 > SLC12A2 (NKCC1)
Drug metabolizing enzymes and transporters [br08309.html] > Drug metabolizing enzymes

[Comment]
Loop diuretic
Sulfonamide derivative
ATC code: C03CA04
Chemical structure group: DG00273
Product (DG00273): D00382<JP/US>

[Cross-references]
PubChem: 96025303
LigandBox: D08619
